MNXR167987: arachidonate 12-lipoxygenase

Reaction: (12S)-hydroperoxy-(5Z,8Z,10E,14Z,17Z)-eicosapentaenoate = (5Z,8Z,11Z,14Z,17Z)-eicosapentaenoate + O2
Mass and charge balanced.
Compounds:
- (12S)-hydroperoxy-(5Z,8Z,10E,14Z,17Z)-eicosapentaenoate (MNXM33226; chebi:90772), C20H29O4, charge -1, SMILES CC/C=C\C/C=C\C[C@@H](/C=C/C=C\C/C=C\CCCC(=O)[O-])OO
- (5Z,8Z,11Z,14Z,17Z)-eicosapentaenoate (MNXM727959; chebi:58562), C20H29O2, charge -1, SMILES CC/C=C\C/C=C\C/C=C\C/C=C\C/C=C\CCCC(=O)[O-]
- O2 (MNXM735438; chebi:15379), O2, charge 0, SMILES O=O
EC numbers: 1.13.11.31 (arachidonate 12-lipoxygenase)

The same reaction in each source database:
- MetaCyc RXN-23475: (5Z,8Z,11Z,14Z,17Z)-icosapentaenoate + dioxygen => 12(S)-HpEPE
- Rhea 41344: (5Z,8Z,11Z,14Z,17Z)-eicosapentaenoate + O2 = (5Z,7Z,8Z,10E,14Z,17Z)-12-hydroperoxyeicosapentaenoate
- Rhea 48704: (5Z,8Z,11Z,14Z,17Z)-eicosapentaenoate + O2 = (12S)-hydroperoxy-(5Z,8Z,10E,14Z,17Z)-eicosapentaenoate
- SABIO-RK 14337: O2 + Eicosapentaenoic acid = (5Z,8Z,10E,14Z,17Z)-(12S)-12-Hydroperoxyeicosapentaenoic acid
